Pathway: pyruvate fermentation to lactate
Organism: Clostridium botulinum (strain Loch Maree / Type A3)

Class: Fermentation

Sub-pathway: (S)-lactate from pyruvate
Step 1 of 1: L-lactate dehydrogenase, gene ldh (CLK_0997), UniProt B1L1N3, EC 1.1.1.27
  (S)-lactate + NAD(+) = pyruvate + NADH + H(+) [RHEA:23444]
  Location: Cytoplasm
  Function: Catalyzes the conversion of lactate to pyruvate.
  Evidence for the pathway: by sequence model
